Curated chemical-gene interactions, Comparative Toxicogenomics Database
Organism: Rattus norvegicus

The compound binds to protein:
- Slc6a3 (PMID 16897726)

Interactions in context:
- Cullen corylifolium extract inhibits the reaction [the compound binds to SLC6A3 protein] (PMID 17555897)
- Methamphetamine inhibits the reaction [the compound binds to SLC6A3 protein] (PMID 16897726)

Compound: (1R-(exo,exo))-3-(4-fluorophenyl)-8-methyl-8- azabicyclo(3.2.1)octane-2-carboxylic acid, methyl ester (MeSH C021279)
